# C1d-C5a:C1c-*:C1a+C1y+O1a-C1a+C1y+O5a
KEGG reaction class RC01029 (atom-type changes at the reaction centre, the different atoms and the matched atoms)

## Substrate-product pairs
* Pregnenolone / 20alpha,22beta-Dihydroxycholesterol

## Reactions
* 20alpha,22beta-Dihydroxycholesterol + Oxygen + 2 Reduced adrenal ferredoxin + 2 H+ <=> 4-Methylpentanal + Pregnenolone + 2 H2O + 2 Oxidized adrenal ferredoxin (R03933)

## Pathways
* Steroid hormone biosynthesis (rn00140)
* Metabolic pathways (rn01100)

## Orthologs
* cholesterol monooxygenase (side-chain-cleaving) [EC:1.14.15.6] (K00498)
